STARD6 (Homo sapiens): relations recorded in Comparative Toxicogenomics Database

STARD6 is affected by S-(1,2-dichlorovinyl)-L-cysteine [PMID 35811015]; aflatoxin B1 [PMID 27153756]; disodium selenite [PMID 18175754].